MNXR121802: indole-3-glycol dehydrogenase

Reaction: NADH + H(+) + (2R)-2-hydroxy-2-(indol-3-yl)acetaldehyde = (indol-3-yl)glycol + NAD(+)
Mass and charge balanced.
Compounds:
- NADH (MNXM10; chebi:57945), C21H27N7O14P2, charge -2, SMILES NC(=O)C1=CN([C@@H]2O[C@H](COP(=O)([O-])OP(=O)([O-])OC[C@H]3O[C@@H](N4C=NC5=C4N=CN=C5N)[C@H](O)[C@@H]3O)[C@@H](O)[C@H]2O)C=CC1
- H(+) (MNXM1; mnx:PROTON), H, charge 1, SMILES [H+]
- (2R)-2-hydroxy-2-(indol-3-yl)acetaldehyde (MNXM2936; metacycM:3-INDOLYLGLYCOLALDEHYDE), C10H9NO2, charge 0, SMILES O=C[C@H](O)C1=CNC2=C1C=CC=C2
- (indol-3-yl)glycol (MNXM8732; metacycM:INDOLE-3-GLYCOL), C10H11NO2, charge 0, SMILES OC[C@H](O)C1=CNC2=C1C=CC=C2
- NAD(+) (MNXM8; chebi:57540), C21H26N7O14P2, charge -1, SMILES NC(=O)C1=CC=C[N+]([C@@H]2O[C@H](COP(=O)([O-])OP(=O)([O-])OC[C@H]3O[C@@H](N4C=NC5=C4N=CN=C5N)[C@H](O)[C@@H]3O)[C@@H](O)[C@H]2O)=C1
EC numbers: 1.1.1.1 (alcohol dehydrogenase)

The same reaction in each source database:
- MetaCyc RXN-5424 (indole-3-glycol dehydrogenase): (indol-3-yl)glycol + NAD+ <= (2R)-2-hydroxy-2-(indol-3-yl)acetaldehyde + NADH + H+
- ModelSEED rxn24075 (RXN-5424.c; indole-3-glycol dehydrogenase): NAD + indole-3-glycol = NADH + H+ + 3-Indoleglycolaldehyde
- ModelSEED rxn38382 (RXN-5424.d; indole-3-glycol dehydrogenase): NAD + indole-3-glycol = NADH + H+ + 3-Indoleglycolaldehyde
- ModelSEED rxn38383 (RXN-5424.e; indole-3-glycol dehydrogenase): NAD + indole-3-glycol = NADH + H+ + 3-Indoleglycolaldehyde
- ModelSEED rxn38384 (RXN-5424.m; indole-3-glycol dehydrogenase): NAD + indole-3-glycol = NADH + H+ + 3-Indoleglycolaldehyde
- ModelSEED rxn38385 (RXN-5424.n; indole-3-glycol dehydrogenase): NAD + indole-3-glycol = NADH + H+ + 3-Indoleglycolaldehyde
